Signaling by FGFR3 fusions in cancer

Organism: Homo sapiens
Source: Reactome R-HSA-8853334

Part of: FGFR3 mutant receptor activation

In recent years, recurrent fusions of FGFR3 have been identified in a number of cancers, including glioblastoma and cancers of the lung and bladder, among others (Singh et al, 2012; Parker et al, 2013; Williams et al, 2013; Wu et al, 2013; Capelletti et al, 2014; Yuan et al, 2014; Wang et al, 2014; Carneiro et al, 2015; reviewed in Parker et al, 2014). The most common fusion partner of FGFR3 is TACC3 (transforming acidic coiled coil protein 3), a protein involved in mitotic spindle assembly and chromosome segregation (Lin et al, 2010; Burgess et al, 2015). FGFR3 fusions are constitutively active and may form oligomers in a ligand-independent manner based on dimerization domains provided by the fusion partner (Singh et al, 2012; Williams et al, 2013; Parker et al, 2013; reviewed in Parker et al, 2014). Transformation and proliferation appear to be promoted through activation of the ERK and AKT signaling pathways. In contrast, PLC gamma signaling is not stimulated downstream of FGFR3 fusions, as the PLC gamma docking site is not present in the fusion. FGFR3 fusions are sensitive to protein kinase inhibitors, suggesting their potential as therapeutic targets (Singh et al, 2012; Williams et al, 2013; Wu et al, 2013; reviewed in Parker et al, 2014).
PMID: 25535896, 25294908, 26425723, 23298836, 20566684, 26134678, 22837387, 24850843, 23175443, 23558953, 24588013

Steps in order:

1. FGFR3 fusions dimerize
Constitutively active fusions of FGFR3 have been identified in glioblastoma, non-small cell lung cancer and bladder cancer, among others (Singh et al, 2012; Williams et al, 2013; Wu et al, 2013; Wang et al, 2014; Capelletti et al, 2014; Yuan et al, 2015; Carneiro et al, 2015; reviewed in Parker et al, 2014). The most prevalent fusion partner is TACC3 (transforming acidic coiled-coil-containing protein 3), a microtubule binding protein with roles in microtubule spindle assembly and chromosome segregation (Singh et al, 2014; Burgess et al, 2015; reviewed in Parker et al, 2014). There are conflicting reports about whether FGFR3 fusions form constitutive dimers, however ligand-independent autophosphorylation and downstream signaling has been demonstrated. FGFR3 fusions promote cellular proliferation and tumorigenesis and appear to escaped miRNA-mediated downregulation (Singh et al, 2012; Williams et al, 2013; Wu et al, 2013; Parker et al, 2013; reviewed in Parker et al, 2014).
Reaction: 2 FGFR3 fusions => FGFR3 fusion dimers
Takes place in: plasma membrane
Where:
  FGFR3 fusions = any of FGFR3(23-793)-TACC3(143-838) fusion, FGFR3(23-760)-TACC3(612-838) fusion, FGFR3(23-758)-TACC3(549-838) fusion, FGFR3(23-758)-TACC3(649-838) fusion, FGFR3(23-760)-BAIAP2L1(18-522) fusion, FGFR3(23-760)-TACC3(647-838) fusion
  FGFR3(23-793)-TACC3(143-838) fusion: with Insertion of residues 143 to 838 at 794 from UniProt:Q9Y6A5 TACC3
  FGFR3(23-760)-TACC3(612-838) fusion: with Insertion of residues 612 to 838 at 761 from UniProt:Q9Y6A5 TACC3
  FGFR3(23-758)-TACC3(549-838) fusion: with Insertion of residues 549 to 838 at 759 from UniProt:Q9Y6A5 TACC3
  FGFR3(23-758)-TACC3(649-838) fusion: with Insertion of residues 649 to 838 at 759 from UniProt:Q9Y6A5 TACC3
  FGFR3(23-760)-BAIAP2L1(18-522) fusion: with Insertion of residues 18 to 522 at 761 from UniProt:Q9UHR4 BAIAP2L1
  FGFR3(23-760)-TACC3(647-838) fusion: with Insertion of residues 647 to 838 at 761 from UniProt:Q9Y6A5 TACC3
  FGFR3 fusion dimers = any of FGFR3(23-758)-TACC3(549-838) dimer, FGFR3(23-758)-TACC3(649-838) dimer, FGFR3(23-760)-BAIAP2L1(18-522) dimer, FGFR3(23-760)-TACC3(612-838) dimer, FGFR3(23-760)-TACC3(647-838) dimer, FGFR3(23-793)-TACC3(143-838) dimer
  FGFR3(23-758)-TACC3(549-838) dimer = complex of 2 FGFR3(23-758)-TACC3(549-838) fusion
  FGFR3(23-758)-TACC3(649-838) dimer = complex of 2 FGFR3(23-758)-TACC3(649-838) fusion
  FGFR3(23-760)-BAIAP2L1(18-522) dimer = complex of 2 FGFR3(23-760)-BAIAP2L1(18-522) fusion
  FGFR3(23-760)-TACC3(612-838) dimer = complex of 2 FGFR3(23-760)-TACC3(612-838) fusion
  FGFR3(23-760)-TACC3(647-838) dimer = complex of 2 FGFR3(23-760)-TACC3(647-838) fusion
  FGFR3(23-793)-TACC3(143-838) dimer = complex of 2 FGFR3(23-793)-TACC3(143-838) fusion
PMID: 25535896, 25294908, 26425723, 25246530, 23298836, 26134678, 22837387, 24850843, 23175443, 23558953, 24588013
Followed by: step 2

2. Autocatalytic phosphorylation of FGFR3 fusions
FGFR3 fusions promote cellular proliferation and tumorigenesis that can be inhibited by tyrosine kinase inhibitors, suggesting that signaling is dependent on autophosphorylation of tyrosine residues in the intracellular region as is the case for WT FGFR3 (Singh et al, 2012; Parker et al, 2013; Williams et al, 2013; Wu et al, 2013; Yuan et al, 2014). FGFR3 fusions are reported to activate the ERK , STAT and AKT pathways, but not the PLC gamma pathway as the fusions generally lack the tyrosine residue required for PLC gamma recruitment (Parker et al, 2013; Williams et al, 2013; Wu et al, 2013; reviewed in Parker et al, 2014; Carter et al, 2015).
Reaction: FGFR3 fusion dimers [plasma membrane] + 8 ATP [cytosol] => 8 ADP [cytosol] + p-Y FGFR3 fusion dimers [plasma membrane]
Enzyme or catalyst: FGFR3 fusion dimers [plasma membrane], protein tyrosine kinase activity (EC 2.7.10.2)
Where:
  p-Y FGFR3 fusion dimers = any of p-4Y FGFR3(23-758)-TACC3(549-838) dimer, p-4Y FGFR3(23-758)-TACC3(649-838) dimer, p-4Y FGFR3(23-760)-BAIAP2L1(18-522) dimer, p-4Y FGFR3(23-760)-TACC3(612-838) dimer, p-4Y FGFR3(23-760)-TACC3(647-838) dimer, p-4Y FGFR3(23-793)-TACC3(143-838) dimer
  p-4Y FGFR3(23-758)-TACC3(549-838) dimer = complex of 2 p-4Y-FGFR3(23-758)-TACC3(549-838) fusion
  p-4Y-FGFR3(23-758)-TACC3(549-838) fusion: with Insertion of residues 549 to 838 at 759 from UniProt:Q9Y6A5 TACC3, O4'-phospho-L-tyrosine at 577, O4'-phospho-L-tyrosine at 647, O4'-phospho-L-tyrosine at 648, O4'-phospho-L-tyrosine at 724
  p-4Y FGFR3(23-758)-TACC3(649-838) dimer = complex of 2 p-4Y-FGFR3(23-758)-TACC3(649-838) fusion
  p-4Y-FGFR3(23-758)-TACC3(649-838) fusion: with Insertion of residues 649 to 838 at 759 from UniProt:Q9Y6A5 TACC3, O4'-phospho-L-tyrosine at 577, O4'-phospho-L-tyrosine at 647, O4'-phospho-L-tyrosine at 648, O4'-phospho-L-tyrosine at 724
  p-4Y FGFR3(23-760)-BAIAP2L1(18-522) dimer = complex of 2 p-4Y-FGFR3(23-760)-BAIAP2L1(18-522) fusion
  p-4Y-FGFR3(23-760)-BAIAP2L1(18-522) fusion: with Insertion of residues 18 to 522 at 761 from UniProt:Q9UHR4 BAIAP2L1, O4'-phospho-L-tyrosine at 577, O4'-phospho-L-tyrosine at 647, O4'-phospho-L-tyrosine at 648, O4'-phospho-L-tyrosine at 724
  p-4Y FGFR3(23-760)-TACC3(612-838) dimer = complex of 2 p-4Y-FGFR3(23-760)-TACC3(612-838) fusion
  p-4Y-FGFR3(23-760)-TACC3(612-838) fusion: with Insertion of residues 612 to 838 at 761 from UniProt:Q9Y6A5 TACC3, O4'-phospho-L-tyrosine at 577, O4'-phospho-L-tyrosine at 647, O4'-phospho-L-tyrosine at 648, O4'-phospho-L-tyrosine at 724
  p-4Y FGFR3(23-760)-TACC3(647-838) dimer = complex of 2 p-4Y-FGFR3(23-760)-TACC3(647-838) fusion
  p-4Y-FGFR3(23-760)-TACC3(647-838) fusion: with Insertion of residues 647 to 838 at 761 from UniProt:Q9Y6A5 TACC3, O4'-phospho-L-tyrosine at 577, O4'-phospho-L-tyrosine at 647, O4'-phospho-L-tyrosine at 648, O4'-phospho-L-tyrosine at 724
  p-4Y FGFR3(23-793)-TACC3(143-838) dimer = complex of 2 p-4Y-FGFR3(23-793)-TACC3(143-838) fusion
  p-4Y-FGFR3(23-793)-TACC3(143-838) fusion: with Insertion of residues 143 to 838 at 794 from UniProt:Q9Y6A5 TACC3, O4'-phospho-L-tyrosine at 577, O4'-phospho-L-tyrosine at 647, O4'-phospho-L-tyrosine at 648, O4'-phospho-L-tyrosine at 724
PMID: 25535896, 25246530, 23298836, 23175443, 25467007, 23558953, 24588013

Genes (1): FGFR3